Regulon: DasR regulon
Organism: Acidothermus cellulolyticus 11B
Source: RegPrecise 3
Regulator type: Transcription factor
Regulation mode: repressor
Size: 14 genes in 9 operons
Method: comparative genomics reconstruction; positions are relative to the first gene's start codon
Biological process: N-acetylglucosamine utilization
Effector: Glucosamine-6-phosphate
Regulator family: GntR/Others
Regulator locus tag: Acel_0551
Regulog: DasR - Frankineae/Propionibacterineae/Pseudonocardiaceae

Regulated operons:
- chiB. Sites: ATTGGTCTTGACCTAT at -80 (score 4.8); ATTGGTCTAGGCCAAT at -66 (score 5.6). Genes: chiB (Acel_0603): Chitinase (EC 3.2.1.14).
- nagK. Site: ATCGGTACAGACCACT at -94 (score 4.9). Genes: nagK (Acel_1854): N-acetylglucosamine kinase of eukaryotic type (EC 2.7.1.59).
- dasR. Sites: ATTGGTTTAGACCAAT at -334 (score 5.7); GTTGGCATAGACCACC at -312 (score 4.8). Genes: dasR (Acel_0551): Transcriptional regulator of N-Acetylglucosamine utilization, GntR family.
- dasA-dasB-dasC-nagK-nagB2. Sites: GGTGGTCTATGCCAAC at -86 (score 4.8); ATTGGTCTAAACCAAT at -64 (score 5.7). Genes: dasA (Acel_0552): sugar transporter sugar binding protein; dasB (Acel_0553): sugar transporter integral membrane protein; dasC (Acel_0554): sugar transporter inner membrane protein; nagK (Acel_0555): N-acetylglucosamine kinase of eukaryotic type (EC 2.7.1.59); nagB2 (Acel_0556): Glucosamine-6-phosphate deaminase [isomerizing], alternative (EC 3.5.99.6).
- hex. Site: AAAGGTCTAGACCTAT at -61 (score 4.7). Genes: hex (Acel_0128): Beta-hexosaminidase (EC 3.2.1.52).
- nagA. Sites: TATGGTCTGGACCAAT at -183 (score 5.1); ATTGGTCTAGTCCACA at -141 (score 5.2). Genes: nagA (Acel_0557): N-acetylglucosamine-6-phosphate deacetylase (EC 3.5.1.25).
- chi. Site: GTTGGTCTAGTCCAAT at -174 (score 5.3). Genes: chi (Acel_2033): Chitinase (EC 3.2.1.14).
- Acel_1459-chiA. Site: CCTGGTCTAGTCCTCT at -142 (score 4.3). Genes: Acel_1459: Exochitinase 1 precursor (EC 3.2.1.14); chiA (Acel_1458): Chitinase A precursor (EC 3.2.1.14).
- chiB. Sites: ATTGGACTAGTCCAAT at -65 (score 5); ATTGGTCTAGGCCACT at -43 (score 5.5). Genes: chiB (Acel_1460): Chitinase (EC 3.2.1.14).
